probable oxidoreductase (PA2298)

Organism: Pseudomonas aeruginosa PAO1
Location: Cytoplasmic Membrane
General function: oxidation-reduction process
Specific function: oxidoreductase activity